MNXR170812: reaction in the MetaNetX namespace

Reaction: an acyl-AMP + diphosphate = ATP + a carboxylate
Not balanced or not checked.
Compounds:
- an acyl-AMP (MNXM1089387; chebi:141131), C11H12N5O8P*, charge -1, SMILES [*]C(=O)OP(=O)([O-])OC[C@H]1O[C@@H](N2C=NC3=C2N=CN=C3N)[C@H](O)[C@@H]1O
- diphosphate (MNXM11; chebi:33019), HO7P2, charge -3, SMILES [H]OP(=O)([O-])OP(=O)([O-])[O-]
- ATP (MNXM3; chebi:30616), C10H12N5O13P3, charge -4, SMILES NC1=NC=NC2=C1N=CN2[C@@H]1O[C@H](COP(=O)([O-])OP(=O)([O-])OP(=O)([O-])[O-])[C@@H](O)[C@H]1O
- a carboxylate (MNXM739611; chebi:29067), CO2*, charge -1, SMILES [*]C(=O)[O-]

The same reaction in each source database:
- Rhea 56896: a carboxylate + ATP + H(+) = an acyl-AMP + diphosphate
